Sonic hedgehog-Dependent Induction of MicroRNA 31 and MicroRNA 150 Regulates Mycobacterium bovis BCG-Driven Toll-Like Receptor 2 Signaling
Sonic hedgehog-Dependent Induction of MicroRNA 31 and MicroRNA 150 Regulates Mycobacterium bovis BCG-Driven Toll-Like Receptor 2 Signaling. Devram Sampat Ghorpade, et al. Mol Cell Biol. 2013 Feb;33(3):543-556. PMC3666883, F11

Model. M. bovis BCG, among most of the common bacterial pathogens, predominantly activates SHH signaling through stimulation of the TLR2 signaling pathway. The PI3K/PKC/MAPK signaling cohort holds the capacity to activate NF-κB, which leads to upregulation of SHH, GLI1/2, SMO, and PTCH1. The robust production of TNF-α by M. bovis BCG-infected macrophages amplifies SHH signaling activation to constitute a feedback loop which plays a central role in orchestrating TLR2 responses via miR-31- and miR-150-targeted MyD88. RISC,RNA-induced silencing complex; TNFR, TNF-α receptor.

Candidate Homo sapiens genes, from OCR of the figure and alias matching: MYD88, STK36, GLI1, GLI2, SUFU, SHH, SMO, PTCH1, TRAF2, TRAF3, TRAF1
